DBP6 (SGD:S000005321)
GO-CAM causal activity model. Organism: Saccharomyces cerevisiae S288C.

Annotated activities:
- DBP6 has RNA helicase activity [PMID 10322435]
- DBP6 acts in maturation of LSU-rRNA from tricistronic rRNA transcript (SSU-rRNA, 5.8S rRNA, LSU-rRNA) [PMID 9528757]
- DBP6 acts in maturation of 5.8S rRNA from tricistronic rRNA transcript (SSU-rRNA, 5.8S rRNA, LSU-rRNA) [PMID 9528757]
Other statements:
- DBP6 (located in nucleolus) [PMID 9528757]
- DBP6 (part of preribosome, large subunit precursor) [PMID 17145778]